Caption: Biosynthetic pathway of cellulose in the cells of microorganisms.
Paper: Production and Status of Bacterial Cellulose in Biomedical Engineering. Mona Moniri, et al. Nanomaterials (Basel). 2017 Sep;7(9):257. PMC5618368, F2
Pathway figure: Biosynthetic pathway of cellulose in the cells of microorganisms
